Enzyme: phytol O-acyltransferase
EC 2.3.1.314
Class: Transferases > Acyltransferases > Transferring groups other than aminoacyl groups
Systematic name: acyl-CoA:phytol O-acyltransferase
Also called: phytyl ester synthase; PES1 (gene name); PES2 (gene name); slr2103 (locus name)

## Reaction
* an acyl-CoA + phytol = a fatty acid phytyl ester + CoA

## Reactions in KEGG
* Acyl-CoA + Phytol <=> Fatty acid phytyl ester + CoA (R13298)

## Substrates
* acyl-CoA; phytol

## Products
* fatty acid phytyl ester; CoA

## Comment
* The enzyme is found in plant chloroplasts and cyanobacteria. The plant enzyme can also employ acyl carrier proteins and galactolipids as acyl donors, while the enzyme from the cyanobacterium Synechocystis sp. PCC 6803 only uses acyl-CoAs. The enzyme also catalyses the activity of EC 2.3.1.20, diacylglycerol O-acyltransferase.

## Orthologs
* diacylglycerol/phytol O-acyltransferase (K27539)
* diacylglycerol/phytol O-acyltransferase (PES, K27538): Arabidopsis PES1, AT3G02030, AT3G26820, PES2, AT5G41120, AT5G41130

## History
* EC 2.3.1.314 created 2024

## References
* Ischebeck T et al. A salvage pathway for phytol metabolism in Arabidopsis. J Biol Chem 281:2470-7 (2006) PMID:16306049
* Lippold F et al. Fatty acid phytyl ester synthesis in chloroplasts of Arabidopsis. Plant Cell 24:2001-14 (2012) PMID:22623494
* Aizouq M et al. Triacylglycerol and phytyl ester synthesis in Synechocystis sp. PCC6803. Proc Natl Acad Sci U S A 117:6216-6222 (2020) PMID:32123083
* Tanaka M et al. Quantitative and Qualitative Analyses of Triacylglycerol Production in the Wild-Type Cyanobacterium Synechocystis sp. PCC 6803 and the Strain Expressing AtfA from Acinetobacter baylyi ADP1. Plant Cell Physiol 61:1537-1547 (2020) PMID:32433767
